Target: solute carrier family 60 member 2
Class: transporter
Family: SLC60 Glucose transporters
Genes: human SLC60A2; mouse Slc60a2a; rat Slc60a2b

Ligands:
phloretin (inhibitor, inhibition; rat; PMID 12590146)
phlorizin (inhibitor, inhibition; rat; PMID 12590146)
urea (inhibitor, inhibition; rat; PMID 26423860)